MNXR149709: (4-hydroxyphenyl)ethan-1-one,NADPH:oxygen oxidoreductase (ester-forming)

Reaction: 4'-hydroxyacetophenone (MNXM2614) + O2 (MNXM735438) + NADPH (MNXM738702) = NADP(+) (MNXM5) + 4-hydroxyphenylacetate (MNXM735208) + H2O (WATER)
Mass and charge balanced.
EC numbers: 1.14.13.84 (4-hydroxyacetophenone monooxygenase)

The same reaction in each source database:
- ModelSEED rxn04701 ((4-hydroxyphenyl)ethan-1-one,NADPH:oxygen oxidoreductase (ester-forming); (4-hydroxyphenyl)ethan-1-one,NADPH:oxygen oxidoreductase; (ester-forming); 4-hydroxyacetophenone monooxygenase; R06892): NADPH + O2 + 4'-Hydroxyacetophenone = H2O + NADP + 4-Hydroxyphenylacetate
- ModelSEED rxn17099 (4-hydroxyacetophenone monooxygenase; (4-hydroxyphenyl)ethan-1-one,NADPH:oxygen oxidoreductase; (4-hydroxyphenyl)ethan-1-one,NADPH:oxygen oxidoreductase (ester-forming); (ester-forming); RXN-13129.c): NADPH + O2 + 4'-Hydroxyacetophenone = H2O + NADP + 4-Hydroxyphenylacetate
